NPY4R2
Organism: Homo sapiens
Identifier: P0DQD5
Protein name: Neuropeptide Y receptor type 4-2

Regulation collected from pathway and interaction resources:
PPY (Pancreatic polypeptide prohormone) acts on NPY4R2 [Ramilowski2015; PMID 16807358, 7493937, 7592911, 8643460]
Signalling regulators without a cited paper, each activates NPY4R2: NPY [KEGG, Ramilowski2015]

Intercellular roles and location: plasma membrane, receptor, transmembrane